Compound: Anthanthrene
KEGG compound C19327
Also called: Dibenzo[cd,jk]pyrene

## Properties
  Formula: C22H12
  Exact mass: 276.0939
  Mol weight: 276.33

## Cross-references
  CAS: 191-26-4
  PubChem: 124489999
  ChEBI: 82389
